Hydrolytic metabolism of 2-AG and PG-Gs
Endocannabinoid Oxygenation by Cyclooxygenases, Lipoxygenases, and Cytochromes P450: Cross-Talk between the Eicosanoid and Endocannabinoid Signaling Pathways. Carol A. Rouzer, et al. Chem Rev. 2011 Oct 12;111(10):5899-5921. PMC3191732, F11

Hydrolytic metabolism of 2-AG and PG-Gs. Pathway A: 2-AG may be hydrolyzed to AA, which is then subject to oxygenation by COX-2 or COX-1, yielding free acid PGs (illustrated here by PGE2). Pathway B: Oxygenation of 2-AG will produce PG-Gs (illustrated here by PGE2-G), hydrolysis of which will yield the corresponding free acid PG. The origin of the free acid PG product, through oxygenation of AA or 2-AG, cannot readily be distinguished.

Candidate Homo sapiens genes, from OCR of the figure and alias matching: ABHD6, ABHD12, MT-CO1
